spermidine biosynthesis
Source: HumanCyc, through Pathway Commons. Organism: Homo sapiens.
The pairs below are inferred automatically from reactions and complexes. Any citations are for those, not for the pair itself.

Binary relations derived from the pathway's reactions:
- Each of 1,4-butanediammonium, S-adenosylmethioninaminium is consumed under control of SRM [PMID 2069720, 2730590, 8343131].
- 1,4-butanediammonium is used to produce 5'-S-methyl-5'-thioadenosine, spermidine(3+) [PMID 2069720, 8343131].
- S-adenosylmethioninaminium is used to produce 5'-S-methyl-5'-thioadenosine [PMID 2069720, 7546290, 8343131]; spermidine(3+) [PMID 2069720, 8343131].
- S-adenosyl-L-methionine zwitterion is used to produce S-adenosylmethioninaminium [PMID 10029540, 11583147].
- SRM controls production of 5'-S-methyl-5'-thioadenosine, spermidine(3+) [PMID 2069720, 2730590, 8343131].
- 1,4-butanediammonium reacts with S-adenosylmethioninaminium [PMID 2069720, 8343131].

Genes (1): SRM
Small molecules (5): 1,4-butanediammonium; 5'-S-methyl-5'-thioadenosine; S-adenosyl-L-methionine zwitterion; S-adenosylmethioninaminium; spermidine(3+)